FAM86B1 (Homo sapiens): relations recorded in Comparative Toxicogenomics Database

FAM86B1 is affected by 17beta-estradiol [PMID 22574217, 31614463]; Copper [PMID 20971185]; acrylamide [PMID 32763439]; aflatoxin M1 [PMID 30928695]; all-trans-retinoic acid [PMID 23724009, 33167477]; copper(II) sulfate [PMID 19549813]; cylindrospermopsin [PMID 24921660]; doxorubicin [PMID 29803840]; iron dichloride [PMID 35984750]; leflunomide [PMID 28988120]; methyl methanesulfonate [PMID 23649840]; paracetamol [PMID 21420995, 26690555, 29067470]; silicon dioxide [PMID 25351596]; urethane [PMID 28818685]; valproic acid [PMID 23179753].